Endoplasmic reticulum stress modulates the fate of lung resident mesenchymal stem cell to myofibroblast via C/EBP homologous protein during pulmonary fibrosis
Endoplasmic reticulum stress modulates the fate of lung resident mesenchymal stem cell to myofibroblast via C/EBP homologous protein during pulmonary fibrosis. Xiaoyu Yang, et al. Stem Cell Res Ther. 2022;13:279. PMC9241222, F7

Schematic illustration of the mechanism by which ER stress is involved in pulmonary fibrosis by modulating myofibroblast differentiation of LR-MSC. On the one hand, ER stress during pulmonary fibrosis dampens the alveolar repair function of LR-MSC; on the other hand, it facilitates the activation of the TGFβ/SMAD signaling pathway and promotes the myofibroblast differentiation of LR-MSC to produce more ECM.

Candidate Homo sapiens genes, from OCR of the figure and alias matching: TGFB1, TGFB2, TGFB3, CREBBP, EIF4E, OPN1LW, PAG1, PCBP4, SMAD1, SMAD4, SMAD5, SMAD6, SMAD7, SMAD9, SMAD2, SMAD3, ACTA1, COL6A1, COL6A2, COL6A3, COL6A5, COL6A6, COL7A1, COL8A1, COL8A2, COL9A1, COL9A2, COL9A3, COL10A1, COL11A1, COL11A2, COL12A1, COL13A1, COL14A1, COL15A1, COL16A1, COL17A1, COL18A1, COL19A1, COL20A1, COL21A1, COL22A1, COL23A1, COL24A1, COL25A1, COL26A1, COL27A1, COL28A1, COL1A1, COL1A2, COL4A1, COL4A2, COL4A3, COL4A4, COL4A5, COL4A6, COL5A1, COL5A2, COL5A3, DDIT3, CEBPB, FGF7, HGF, IL6, SOS1
